Carbohydrate metabolic pathway components differentially expressed in response to increasing oxidative stress
Proteome analysis of Aspergillus flavus isolate-specific responses to oxidative stress in relationship to aflatoxin production capability. Jake C. Fountain, et al. Sci Rep. 2018;8:3430. PMC5821837, F4

Carbohydrate metabolic pathway components differentially expressed in response to increasing oxidative stress. Enzymes found to be differentially expressed in the glycolysis/gluconeogenesis (blue), pentose phosphate (red), fermentation (yellow), and tricarboxylic acid (TCA) cycle (green) pathways are plotted based on their associations found in the KEGG database. Larger fonts correspond to compounds in the pathways while smaller, italicized fonts represent enzymes. The 2 × 3 heatmaps represent each isolate and fold change in expression observed relative to the control for each H2O2 treatment. Red and blue colors represent significantly higher and lower expression, respectively; white color represents no significant change in expression; and gray color represents treatments not measured in this experiment. Abbreviations: G6P, glucose-6-phosphate; F6P, fructose-6-phosphate; F1,6 P, fructose-1,6-bisphosphate; Gly3P, glyceraldehyde-3-phosphate; Gly1,3PP, glyceraldehyde-1,3-bisphosphate; PEP, phosphoenolpyruvate; 6PGLac, 6-phosphogluconolactone; 6PGlu, 6-phosphogluconate; Ribu5P, ribulose-5-phosphate; Rib5P, ribose-5-phosphate.
